Pathway figure: Revisiting the host as a growth medium
Paper: Revisiting the host as a growth medium. Stacie A. Brown, et al. Nat Rev Microbiol. ;6(9):657-666. PMC3115587, Figure 2

Caption: A proposed pathway for cholesterol catabolism with relevant gene products has recently been published for the soil bacterium Rhodococcus sp. strain RHA1 (Ref. ). M. tuberculosis possesses homologues for almost all of the genes involved in cholesterol degradation, several of which are important for intracellular growth. However, definitive M. tuberculosis use of cholesterol as a sole source of carbon and energy was reported only recently, and in this study radioactive labelling was used to demonstrate the differential fates of cholesterol carbons. A labelled side-chain carbon (shown in red) was incorporated into the virulence lipid phthiocerol dimycocerosate, presumably by conversion of side-chain-derived propionyl-CoA to methylmalonyl-CoA, a precursor to phthiocerol dimycocerosate and other virulence lipids. Successive oxidation of the remaining side chain produces an acetyl-CoA and an additional propionyl-CoA moiety (not shown). Conversely, a labelled ring carbon (shown in green) was released as CO2, indicating that this carbon enters the tricarboxylic acid (TCA) cycle and is mineralized. Some aspects of M. tuberculosis cholesterol catabolism remain unclear, including the fates of the degradation product 9,17-dioxo-1,2,3,4,10,19-hexanorandrostan-5-oic acid (DOHNAA) and propionyl-CoA moieties produced through ring cleavage and successive side chain degradation.
